RNA polymerase I-specific transcription initiation factor RRN9
KEGG ortholog K15220
Symbol: RRN9

Functional classification
- KEGG Orthology (KO) > Brite Hierarchies > Protein families: genetic information processing > Transcription machinery
- Transcription machinery > Eukaryotic type > RNA polymerase I system > Other transcription-related factors > Transcription initiation factors

Genes in model organisms
- Saccharomyces cerevisiae (budding yeast): RRN9

References
- Keener J et al. Reconstitution of yeast RNA polymerase I transcription in vitro from purified components. TATA-binding protein is not required for basal transcription. J Biol Chem 273:33795-802 (1998) PMID:9837969
